Curated chemical-gene interactions, Comparative Toxicogenomics Database
Organism: Mus musculus

The compound results in increased activity of protein:
- Gclc (PMID 11019651)

Interactions in context:
- [the compound co-treated with Buthionine Sulfoximine] results in increased activity of GCLC protein (PMID 11019651)

Effects on cell and tissue processes:
- the compound results in increased DNA catabolic process, endonucleolytic, in Colon (PMID 12160896)
- the compound results in increased DNA catabolic process, endonucleolytic, in Stomach (PMID 12160896)
- the compound results in increased DNA catabolic process, endonucleolytic, in Liver (PMID 12160896)
- the compound results in increased DNA catabolic process, endonucleolytic, in Kidney (PMID 12160896)
- the compound results in increased DNA catabolic process, endonucleolytic, in Urinary Bladder (PMID 12160896)
- the compound results in increased DNA catabolic process, endonucleolytic, in Lung (PMID 12160896)
- the compound results in increased DNA catabolic process, endonucleolytic, in Brain (PMID 12160896)
- the compound results in increased DNA catabolic process, endonucleolytic, in Bone Marrow (PMID 12160896)

Compound: Thiabendazole (MeSH D013827)
